# dCTP:uridine 5'-phosphotransferase
KEGG reaction R02327

Equation
dCTP + Uridine <=> dCDP + UMP

Substrate-product pairs
dCTP / dCDP (RC00002)
UMP / Uridine (RC00017)

Pathways
Pyrimidine metabolism (map00240)
Metabolic pathways (map01100)

Orthologs
uridine kinase (udk, UCK, K00876): human UCKL1, UCK2, UCK1; budding yeast DAS2, URK1; Arabidopsis AT1G26190, UKL3, AT1G73980, UKL2, UKL5, UKL4, UK/UPRT1; E. coli udk
